A KEGG ortholog group

Functional classification:
  KEGG Orthology (KO) > Brite Hierarchies > Protein families: signaling and cellular processes > Cytoskeleton proteins
  Cytoskeleton proteins > Eukaryotic cytoskeleton proteins > Intermediate filaments > Intermediate filaments > Type V: Nuclear lamins

Name of this ortholog: intermediate filament protein if
KEGG ortholog K18585
Symbol: IF

Genes in model organisms:
  Caenorhabditis elegans (nematode): ifp-1, ifb-1, ifb-2, ifd-2, ifc-1, ifa-1, ifa-3, ifa-4, ifc-2, ifd-1, mua-6

References:
  Karabinos A et al. Essential roles for four cytoplasmic intermediate filament proteins in Caenorhabditis elegans development. Proc Natl Acad Sci U S A 98:7863-8 (2001) PMID:11427699
